# hsa-miR-6747-5p

Organism: Mus musculus
Source: miRTarBase
Content: experimentally tested microRNA to target interactions; genes are those of the organism named

Weak evidence from HITS-CLIP聽, PMID 24038734 (1):
Plcg2
